Organism: Salmonella typhimurium (strain LT2 / SGSC1412 / ATCC 700720)

Member: Undecaprenyl phosphate-alpha-4-amino-4-deoxy-L-arabinose arabinosyl transferase, gene arnT (STM2301), UniProt O52327, EC 2.4.2.43
  4-amino-4-deoxy-alpha-L-arabinopyranosyl di-trans,octa-cis-undecaprenyl phosphate + lipid IVA = lipid IIA + di-trans,octa-cis-undecaprenyl phosphate. PMID:11535604
  Location: Cell inner membrane; Multi-pass membrane protein

Pathway: 4-amino-4-deoxy-beta-L-arabinose-lipid A biosynthesis (lipopolysaccharide metabolism) in Salmonella typhimurium (strain LT2 / SGSC1412 / ATCC 700720).
